MIR187 (Homo sapiens): relations recorded in Comparative Toxicogenomics Database

MIR187 is affected by (-)-citrinin [PMID 30428381]; Resveratrol [PMID 23557933]; Silver [PMID 26551752]; benzo[a]pyrene [PMID 27901495]; cadmium dichloride [PMID 27375191]; doxorubicin [PMID 26842497]; hydrogen peroxide [PMID 26339600]; ochratoxin A [PMID 30428381]; sodium arsenite [PMID 28972549].